Organism: Saccharomyces cerevisiae S288C
Source: YHTP2008, clusters from affinity purification and mass spectrometry

Subunits:
1. BDF1
2. BDF2

Complex: High-throughput cluster 376